Reaction class: C2x-C8y:*-N5x:C2x+C2x-C8x+C8y; C2x-C8y:*-O2x:C2x+C2x-C8x+C8y; N2a-N1a:*-*:C2y-C8y
KEGG reaction class RC02321 (atom-type changes at the reaction centre, the different atoms and the matched atoms)

[Substrate-product pairs]
  2-Aminophenoxazin-3-one / 6-Iminocyclohexa-2,4-dienone

[Reactions]
  2 6-Iminocyclohexa-2,4-dienone + Acceptor <=> 2-Aminophenoxazin-3-one + Reduced acceptor (R08763)
